Impact of myelination on cognitive function
Oligodendrocytes and myelination: pioneering new frontiers in cognitive neuroscience. Ning Zhang, et al. Front Neurosci. 2025;19(NA). PMC12319009, F1

The impact of myelination on cognitive function. (1) Structural support: Oligodendrocytes wrap axons to form myelin sheaths. Myelin sheaths provide insulating structures to protect axons and accelerate neural signal conduction through “skipping conduction.” Changes in axon thickness and myelin sheath spacing affect the speed of neural conduction and have an impact on advanced cognitive functions. (2) Metabolic regulation: Oligodendrocytes provide energy metabolism for axons through aerobic glycolysis; Secondly, the expression of lactate dehydrogenase is regulated through the ErbB signaling pathway, affecting the ability of OLs to transport lactic acid to axons. Meanwhile, neurotransmitters such as glutamate/GABA regulate the differentiation of OPC through receptors and affect myelin, thereby influencing cognitive functions such as learning and memory. The release of neurotrophic factors such as BDNF can regulate the release and metabolism of neurotransmitters, thereby affecting cognitive function. (3) Neural plasticity and developmental regulation: Enhancing cognitive function: exercise and complex learning can induce OPC differentiation and promote myelin formation. Cause cognitive dysfunction: For instance, mutations in the ERBB4/NRG1 signaling pathway lead to abnormal differentiation of oligodendrocytes, affecting white matter integrity and resulting in abnormal cognitive function; The senescence of oligodendrocytes is also associated with cognitive impairment. This is not an exhaustive schematic diagram, but it shows that the factors influencing cognitive function are complex. (Arrows (→) indicate positive regulations, and the symbol (T) represents negative regulations)
